OCA4 (SGD:S000000691)
Organism: Saccharomyces cerevisiae S288C
Type: Gene Ontology causal activity model

Annotated activities:
- OCA4 has no recorded biological process [no data found: GO_REF:0000015]
- OCA4 has no recorded molecular function [no data found: GO_REF:0000015]
Other statements:
- OCA4 (located in cytoplasm) [high throughput direct assay: PMID 14562095]